MNXR159155: Degradation of LDL

Reaction: 2 ApoB100 (MNXM1092066) + 5 cholesterol (MNXM726122) + 2 phosphatidylcholine(1+) (MNXM726687) + Rtotal c (MNXM739608) + R total 2 position (MNXM739609) + R total 3 position (MNXM739623) + glycerol (MNXM89612) = Low Density Lipoprotein (MNXM1093270) + H2O (WATER)
Not balanced or not checked.

The same reaction in each source database:
- BiGG LDL_HSDEG (Degradation of LDL): Glycerol + Rtotal c + R total 2 position + R total 3 position + 5 Chsterol c + 2 Phosphatidylcholine (homo sapiens) + 2 ApoB100 = H2O H2O + Low Density Lipoprotein
